Reactions and enzymes of one metabolic pathway
1. UDP-alpha-D-galactose + 1D-chiro-inositol = H+ + fagopyritol A1 + UDP
   enzyme:  (EC 2.4.1)
   note: natural substrates
   ids: MetaCyc RXN-8438
2. fagopyritol A1 + D-galactoside = fagopyritol A2
   enzyme: no enzyme assigned
   note: natural substrates
   ids: MetaCyc RXN-8439
3. fagopyritol A2 + D-galactoside = fagopyritol A3
   enzyme: no enzyme assigned
   note: natural substrates
   ids: MetaCyc RXN-8440
Gene names in square brackets are Swiss-Prot proteins with that EC number.

Pathway: A series fagopyritols biosynthesis (MetaCyc pathway; reactions matched in BKMS-react)